Type: protein
Organism: Homo sapiens

Targets:
- [this protein] up-regulates PRKAA2 by binding. PMID 16054041
- [this protein] is a component of AMPK (complex). PMID 16054041

Regulator: PRKAG1
Identifier: P54619
Protein name: 5'-AMP-activated protein kinase subunit gamma-1